Caption: Approaches to synthesize branched polymers via convergent pathway.
Paper: Convergent Synthesis of Branched Metathesis Polymers with Enyne Reagents. Tianqi Zhang, et al. Macromolecules. ;54(18):8435-8442. PMC9616000, S1
Pathway figure: Convergent Synthesis of Branched Metathesis Polymers with Enyne Reagents
